MNXR164164: reaction in the MetaNetX namespace

Reaction: sulfur + carbonothioic O,O-acid = sulfinylidenemethanethione + H2O
Mass and charge balanced.
Compounds:
- sulfur (MNXM1107418; chebi:26833), S, charge 0, SMILES S
- carbonothioic O,O-acid (MNXM736411; chebi:36958), CH2O2S, charge 0, SMILES [H]OC(=S)O[H]
- sulfinylidenemethanethione (MNXM818667; metacycM:CPD-20499), COS2, charge 0, SMILES [O-][S+]=C=S
- H2O (WATER; mnx:WATER), H2O, charge 0, SMILES [H]O[H]

The same reaction in each source database:
- MetaCyc RXN-19032: sulfinylidenemethanethione + H2O => monothiocarbonate + sulfur(0) + H+
